RIO kinase 1
KEGG ortholog K07178
Symbol: RIOK1
EC: 2.7.11.1

Pathways:
Ribosome biogenesis in eukaryotes (map03008)

Functional classification:
KEGG Orthology (KO) > Brite Hierarchies > Protein families: metabolism > Protein kinases
KEGG Orthology (KO) > Brite Hierarchies > Protein families: genetic information processing > Ribosome biogenesis
Enzymes > 2. Transferases > 2.7  Transferring phosphorus-containing groups > 2.7.11  Protein-serine/threonine kinases > 2.7.11.1  non-specific serine/threonine protein kinase
Protein kinases > Serine/threonine kinases: Other > RIO family [OT]
Ribosome biogenesis > Eukaryotic type > Pre-40S particles > Kinases

Genes in model organisms:
Homo sapiens (human): RIOK1
Mus musculus (house mouse): Riok1
Drosophila melanogaster (fruit fly): RIOK1
Caenorhabditis elegans (nematode): riok-1
Saccharomyces cerevisiae (budding yeast): RIO1
Arabidopsis thaliana (thale cress): AT2G24990, AT5G37350
Rattus norvegicus (rat): Riok1
Danio rerio (zebrafish): riok1
Schizosaccharomyces pombe (fission yeast): rio1
Oryza sativa japonica (Japanese rice): 4342459
Pseudomonas aeruginosa PAO1: PA4780

Cross-references:
COG: COG1718

References:
LaRonde-LeBlanc N and Wlodawer A. The RIO kinases: an atypical protein kinase family required for ribosome biogenesis and cell cycle progression. Biochim Biophys Acta 1754:14-24 (2005) doi:10.1016/j.bbapap.2005.07.037
Guderian G et al. RioK1, a new interactor of protein arginine methyltransferase 5 (PRMT5), competes with pICln for binding and modulates PRMT5 complex composition and substrate  specificity. J Biol Chem 286:1976-86 (2011) doi:10.1074/jbc.M110.148486
